Pathway figure: Main cellular mechanisms induced by Altertoxins
Paper: From Food to Humans: The Toxicological Effects of Alternaria Mycotoxins in the Liver and Colon. Rita Sofia Vilela, et al. J Xenobiot. 2025 Dec;15(6). PMC12734068, F5

Caption: Schematic representation of the main cellular mechanisms induced by Altertoxins. These compounds induce oxidative stress, mitochondrial dysfunction, and apoptosis. They form bulky covalent DNA adducts causing replication and transcription interference. ATX-II additionally acts as topoisomerase II poison, stabilizing the cleavage complex and inducing double-strand breaks, and activates the Nrf2-ARE pathway, leading to antioxidant gene induction. Dashed arrows indicate feedback or secondary amplifying interactions between pathways
